COMMD3 Expression Affects Angiogenesis through the HIF1A/VEGF/NFKB Signaling Pathway in Hepatocellular Carcinoma In Vitro and In Vivo
COMMD3 Expression Affects Angiogenesis through the HIF1α/VEGF/NF-κB Signaling Pathway in Hepatocellular Carcinoma In Vitro and In Vivo. Tingting Zhu, et al. Oxid Med Cell Longev. 2022;2022:1655502. PMC9463002, F8

The schematic diagram of COMMD3 involved in HCC angiogenesis by regulating the HIF1α/VEGF/NF-κB signaling pathway.
